entpd2a.2 (ZFIN:ZDB-GENE-040724-67)
GO-CAM causal activity model. Organism: Danio rerio.

Annotated activities:
- entpd2a.2 acts causally upstream of or within response to copper ion [PMID 17499414]
- entpd2a.2 acts causally upstream of or within cellular response to methanol [PMID 16806813]
- entpd2a.2 acts causally upstream of or within response to ethanol [PMID 17698255]